Quinidine
Bos taurus, Comparative Toxicogenomics Database, MeSH D011802

Quinidine results in decreased activity of protein:
- ABCB1, ABCC1 (PMID 15666293)
